Data on one enzyme class from the literature (BRENDA) (part 1 of 3)

Marcus, S.L.; Polakowski, R.; Seto, N.O.L.; Leinala, E.; Borisova, S.; Blancher, A.; Roubinet, F.; Evans, S.V.; Palcic, M.M. A single point mutation reverses the donor specificity of human blood group B-synthesizing galactosyltransferase (2003), J. Biol. Chem., 278, 12403-12405.
Organisms: Homo sapiens
Substrates and products: UDP-galactose + glycoprotein alpha-L-fucosyl-1,2-D-galactose -> UDP + glycoprotein alpha-D-galactosyl-1,3-[alpha-L-fucosyl-1,2]-D-galactose; UDP-galactose + L-fucosyl-alpha-1,2-beta-D-galactosyl-O(CH2)7CH3 -> UDP + alpha-D-galactosyl-1,3-[alpha-L-fucosyl-1,2]-beta-D-galactosyl-O(CH2)7CH3
Metals and ions: Mn2+
KM: 0.027 mM for L-fucosyl-alpha-1,2-beta-galactosyl-O(CH2)7CH3; 0.088 mM for UDP-galactose; 0.106 mM for L-fucosyl-alpha-1,2-beta-galactosyl-O(CH2)7CH3 (P234S mutant); 4.5 mM for UDP-galactose (P234S mutant)
kcat: 0.004 s-1 for UDP-galactose (P234S mutant); 0.085 s-1 for UDP-galactose
Variants: P234S (dramatic and complete reversal of donor specificity, it preferentially utilizes UDP-GalNac for transfer)
Temperature optimum: 37 °C (assay at)
Crystal structure: P234S-mutant, 1.55 and 1.65 A resolution, with and without H-antigen
Cloning: P234S-mutant expressed in Escherichia coli BL21

Patenaude, S.I.; Seto, N.O.L.; Borisova, S.N.; Szpacenko, A.; Marcus, S.L.; Palcic, M.M.; Evans, S.V. The structural basis for specificity in human ABO(H) blood group biosynthesis (2002), Nat. Struct. Biol., 9, 685-690.
Organisms: Homo sapiens
Metals and ions: Mn2+
Crystal structure: catalytic domain with and without H-antigen and UDP, at 1.32 and 1.65 A resolution
Cloning: catalytic domain expressed in Escherichia coli

Yamamoto, M.; Lin, X.H.; Kominato, Y.; Hata, Y.; Noda, R.; Saitou, N.; Yamamoto, F. Murine equivalent of the human histo-blood group ABO gene is a cis-AB gene and encodes a glycosyltransferase with both A and B transferase activity (2001), J. Biol. Chem., 276, 13701-13708.
Organisms: Mus musculus brevirostris, Mus musculus brevirostris BFM/2Msf, Mus musculus castaneus, Mus musculus castaneus CAST/Ei, Mus musculus domesticus, Mus musculus domesticus BALB/c, Mus spicilegus, Mus spicilegus ZBN
Substrates and products: UDP-galactose + glycoprotein alpha-L-fucosyl-1,2-D-galactose -> UDP + glycoprotein alpha-D-galactosyl-1,3-[alpha-L-fucosyl-1,2]-D-galactose [Mus musculus brevirostris, Mus musculus castaneus, Mus spicilegus, Mus musculus domesticus, Mus spicilegus ZBN, Mus musculus domesticus BALB/c]
Source tissue: submaxillary gland [Mus musculus brevirostris, Mus musculus castaneus, Mus spicilegus, Mus musculus domesticus]
Cloning: transfected into HeLa cells derived from human adenocarcinoma of uterus [Mus musculus brevirostris, Mus musculus castaneus, Mus spicilegus, Mus musculus domesticus]

Sujino, K.; Uchiyama, T.; Hindsgaul, O.; Seto, N.O.L.; Wakarchuk, W.W.; Palcic, M.M. Enzymatic synthesis of oligosaccharide analogues: evaluation of UDP-Gal analogues as donors for three retaining alpha-galactosyltransferases (2000), J. Am. Chem. Soc., 122, 1261-1269.
Organisms: Homo sapiens
Substrates and products: UDP-2-deoxygalactose + L-fucosyl-alpha-1,2-beta-galactosyl-OR -> UDP + 2-deoxy-alpha-D-galactosyl-1,3-[alpha-L-fucosyl-1,2]-beta-D-galactosyl-OR (tetramethylrhodamine labelled disaccharide); UDP-6-deoxygalactose + L-fucosyl-alpha-1,2-beta-galactosyl-OR -> UDP + 6-deoxy-alpha-D-galactosyl-1,3-[alpha-L-fucosyl-1,2]-beta-D-galactosyl-OR (tetramethylrhodamine labelled disaccharide); UDP-galactose + L-fucosyl-alpha-1,2-beta-D-galactosyl-O(CH2)7CH3 -> UDP + alpha-D-galactosyl-1,3-[alpha-L-fucosyl-1,2]-beta-D-galactosyl-O(CH2)7CH3 (tetramethylrhodamine labelled disaccharide)
Inhibitors (-): UDP (competitive with respect to UDP-galactose)
KM: 0.055 mM for UDP-6-deoxygalactose; 0.095 mM for UDP-galactose

Seto, N.O.L.; Compston, C.A.; Szpacenko, A.; Palcic, M.M. Enzymatic synthesis of blood group A and B trisaccharide analogues (2000), Carbohydr. Res., 324, 161-169.
Organisms: Homo sapiens
Substrates and products: UDP-galactose + L-fucosyl-alpha-1,2-beta-D-galactosyl-O(CH2)7CH3 -> UDP + alpha-D-galactosyl-1,3-[alpha-L-fucosyl-1,2]-beta-D-galactosyl-O(CH2)7CH3; UDP-glucose + L-fucosyl-alpha-1,2-beta-galactosyl-O(CH2)7CH3 -> UDP + alpha-D-glucosyl-1,3-[alpha-L-fucosyl-1,2]-beta-D-galactosyl-O(CH2)7CH3
KM: 0.116 mM for L-fucosyl-alpha-1,2-beta-galactosyl-O(CH2)7CH3; 0.238 mM for UDP-glucose
kcat: 0.0000167 s-1 for UDP-glucose
Cloning: expressed in Escherichia coli TG-1

Mukherjee, A.; Palcic, M.M.; Hindsgaul, O. Synthesis and enzymatic evaluation of modified acceptors of recombinant blood group A and B glycosyltransferases (2000), Carbohydr. Res., 326, 1-21.
Organisms: Homo sapiens
Substrates and products: UDP-galactose + L-fucosyl-alpha-1,2-beta-D-galactosyl-O(CH2)7CH3 -> UDP + alpha-D-galactosyl-1,3-[alpha-L-fucosyl-1,2]-beta-D-galactosyl-O(CH2)7CH3; UDP-galactose + octyl 3-O-methyl-alpha-L-fucopyranosyl-(1-2)-beta-D-galactopyranoside -> UDP + alpha-D-galactosyl-1,3-[3-O-methyl-alpha-L-fucosyl-1,2]-beta-D-galactosyl-O(CH2)7CH3; UDP-galactose + octyl 4-O-methyl-alpha-L-fucopyranosyl-(1-2)-beta-D-galactopyranoside -> UDP + alpha-D-galactosyl-1,3-[4-O-methyl-alpha-L-fucosyl-1,2]-beta-D-galactosyl-O(CH2)7CH3; UDP-galactose + octyl alpha-L-xylo-hexopyranosyl-(1-2)-beta-D-galactopyranoside -> UDP + alpha-D-galactosyl-1,3-[alpha-L-xylo-hexopyranosyl-1,2]-beta-D-galactosyl-O(CH2)7CH3
KM: 0.11 mM for L-fucosyl-alpha-1,2-beta-galactosyl-O(CH2)7CH3; 0.2 mM for octyl 3-O-methyl-alpha-L-fucopyranosyl-(1-2)-beta-D-galactopyranoside; 0.4 mM for octyl alpha-L-xylo-hexopyranosyl-(1-2)-beta-D-galactopyranoside; 4 mM for octyl 4-O-methyl-alpha-L-fucopyranosyl-(1-2)-beta-D-galactopyranoside

Kamath, V.P.; Seto, N.O.L.; Compston, C.A.; Hindsgaul, O.; Palcic, M.M. Synthesis of the acceptor analog alpha-Fuc(1-2)-alpha-Gal-O(CH2)7CH3: a probe for the kinetic mechanism of recombinant human blood group B glycosyltransferase (2000), Glycoconj. J., 16, 599-606.
Organisms: Homo sapiens
Substrates and products: UDP-galactose + L-fucosyl-alpha-1,2-alpha-D-galactosyl-O(CH2)7CH3 -> UDP + alpha-D-galactosyl-1,3[alpha-L-fucosyl-1,2]-alpha-D-galactosyl-O(CH2)7CH3; UDP-galactose + L-fucosyl-alpha-1,2-beta-D-galactosyl-O(CH2)7CH3 -> UDP + alpha-D-galactosyl-1,3-[alpha-L-fucosyl-1,2]-beta-D-galactosyl-O(CH2)7CH3; UDP-N-acetylgalactosamine + L-fucosyl-alpha-1,2-alpha-D-galactosyl-O(CH2)7CH3 -> UDP + N-acetyl-alpha-D-galactosyl-1,3[alpha-L-fucosyl-1,2]-alpha-D-galactosyl-O(CH2)7CH3; UDP-N-acetylgalactosamine + L-fucosyl-alpha-1,2-beta-D-galactosyl-O(CH2)7CH3 -> UDP + N-acetyl-alpha-D-galactosyl-1,3-[alpha-L-fucosyl-1,2]-beta-D-galactosyl-O(CH2)7CH3
KM: 0.035 mM for UDP-galactose (with L-fucosyl-alpha-1,2-beta-D-galactosyl-O(CH2)7CH3 as acceptor); 0.06 mM for UDP-galactose (with L-fucosyl-alpha-1,2-alpha-D-galactosyl-O(CH2)7CH3 as acceptor); 0.061 mM for L-fucosyl-alpha-1,2-beta-D-galactosyl-O(CH2)7CH3 (with UDP-galactose as donor); 0.25 mM for L-fucosyl-alpha-1,2-beta-D-galactosyl-O(CH2)7CH3 (with UDP-N-acetylgalactosamine as donor); 0.3 mM for UDP-N-acetylgalactosamine (with L-fucosyl-alpha-1,2-alpha-D-galactosyl-O(CH2)7CH3 as acceptor); 0.34 mM for UDP-N-acetylgalactosamine (with L-fucosyl-alpha-1,2-beta-D-galactosyl-O(CH2)7CH3 as acceptor); 1.5 mM for L-fucosyl-alpha-1,2-alpha-D-galactosyl-O(CH2)7CH3 (with UDP-galactose as donor); 3.22 mM for L-fucosyl-alpha-1,2-alpha-D-galactosyl-O(CH2)7CH3 (with UDP-N-acetylgalactosamine as donor)
Temperature optimum: 37 °C (assay at)
Cloning: expressed in Escherichia coli

Seto, N.O.; Compston, C.A.; Evans, S.V.; Bundle, D.R.; Narang, S.A.; Palcic, M.M. Donor substrate specificity of recombinant human blood group A, B and hybrid A/B glycosyltransferases expressed in Escherichia coli (1999), Eur. J. Biochem., 259, 770-775.
Organisms: Homo sapiens
Substrates and products: UDP-glucose + L-fucosyl-alpha-1,2-beta-galactosyl-O(CH2)7CH3 -> UDP + alpha-D-glucosyl-1,3-[alpha-L-fucosyl-1,2]-beta-D-galactosyl-O(CH2)7CH3
kcat: 0.005 s-1 for UDP-N-acetylgalactosamine; 0.108 s-1 for UDP-galactose
Cloning: expressed in Escherichia coli

Yu, L.C.; Lee, H.L.; Chan, Y.S.; Lin, M. The molecular basis for the B(A) allele: an amino acid alteration in the human histoblood group B alpha-(1,3)-galactosyltransferase increases its intrinsic alpha-(1,3)-N-acetylgalactosaminyltransferase activity (1999), Biochem. Biophys. Res. Commun., 262, 487-493.
Organisms: Homo sapiens
Substrates and products: UDP-galactose + 2'-fucosyllactose -> UDP + alpha-D-galactosyl-1,3-[2'-fucosyllactose]; UDP-galactose + L-fucosyl-alpha-1,2-beta-D-galactosyl-O(CH2)7CH3 -> UDP + alpha-D-galactosyl-1,3-[alpha-L-fucosyl-1,2]-beta-D-galactosyl-O(CH2)7CH3; UDP-N-acetylgalactosamine + 2'-fucosyllactose -> UDP + N-acetyl-alpha-D-galactosyl-1,3-[2'-fucosyllactose]
Metals and ions: Mn2+

Seto, N.O.L.; Palcic, M.M.; Compston, C.A.; Li, H.; Bundle, D.R.; Narang, S.A. Sequential interchange of four amino acids from blood group B to blood group A glycosyltransferase boosts catalytic activity and progressively modifies substrate recognition in human recombinant enzymes (1997), J. Biol. Chem., 272, 14133-14138.
Organisms: Homo sapiens
Substrates and products: UDP-N-acetylgalactosamine + L-fucosyl-alpha-1,2-beta-D-galactosyl-O(CH2)7CH3 -> UDP + N-acetyl-alpha-D-galactosyl-1,3-[alpha-L-fucosyl-1,2]-beta-D-galactosyl-O(CH2)7CH3
KM: 0.034 mM for UDP-galactose; 0.054 mM for L-fucosyl-alpha-1,2-beta-D-galactosyl-O(CH2)7CH3 (with UDP-galactose as donor); 0.281 mM for L-fucosyl-alpha-1,2-beta-D-galactosyl-O(CH2)7CH3 (with UDP-N-acetylgalactosamine as donor); 0.285 mM for UDP-N-acetylgalactosamine
kcat: 0.005 s-1 for UDP-N-acetylgalactosamine; 0.108 s-1 for UDP-galactose
Cloning: expressed in Escherichia coli TG-1

Seto, N.O.L.; Palcic, M.M.; Hindsgaul, O.; Bundle, D.R.; Narang, S.A. Expression of a recombinant human glycosyltransferase from a synthetic gene and its utilization for synthesis of the human blood group B trisaccharide (1995), Eur. J. Biochem., 234, 323-328.
Organisms: Homo sapiens
Substrates and products: UDP-galactose + octyl 6'-amino-6'-deoxy-alpha-L-fucopyranosyl-(1-2)-beta-D-galactopyranoside -> UDP + alpha-D-galactosyl-1,3-[6'-amino-6'-deoxy-alpha-L-fucosyl-1,2]-beta-D-galactosyl-O(CH2)7CH3; UDP-galactose + octyl 6'-deoxy-alpha-L-fucopyranosyl-(1-2)-beta-D-galactopyranoside -> UDP + alpha-D-galactosyl-1,3-[6'-deoxy-alpha-L-fucosyl-1,2]-beta-D-galactosyl-O(CH2)7CH3; UDP-galactose + octyl 6'-fluoro-6'-deoxy-alpha-L-fucopyranosyl-(1-2)-beta-D-galactopyranoside -> UDP + alpha-D-galactosyl-1,3-[6'-fluoro-6'-deoxy-alpha-L-fucosyl-1,2]-beta-D-galactosyl-O(CH2)7CH3; UDP-galactose + octyl 6'-O-methyl-alpha-L-fucopyranosyl-(1-2)-beta-D-galactopyranoside -> UDP + alpha-D-galactosyl-1,3-[6'-O-methyl-alpha-L-fucosyl-1,2]-beta-D-galactosyl-O(CH2)7CH3
Inhibitors (-): octyl 3'-amino-3'-deoxy-alpha-L-fucopyranosyl-(1-2)-beta-D-galactopyranoside; octyl 3'-deoxy-alpha-L-fucopyranosyl-(1-2)-beta-D-galactopyranoside; octyl alpha-L-fucopyranosyl-(1-2)-beta-D-gulopyranoside
Ki: 0.0078 mM for octyl alpha-L-fucopyranosyl-(1-2)-beta-D-gulopyranoside (native enzyme); 0.026 mM for octyl alpha-L-fucopyranosyl-(1-2)-beta-D-gulopyranoside (recombinant enzyme)
KM: 0.06 mM for UDP-galactose; 0.099 mM for L-fucosyl-alpha-1,2-beta-D-galactosyl-O(CH2)7CH3
Specific activity: 1.36 µmol/min/mg
Cloning: expressed in Escherichia coli TG-1, the membrane-anchoring domain is replaced with an ompA bacterial secretory signal

Lowary, T.L.; Hindsgaul, O. Recognition of synthetic O-methyl, epimeric, and amino analogues of the acceptor alpha-L-Fuc p-(1-2)-beta-D-Gal p-OR by the blood-group A and B gene-specified glycosyltransferases (1994), Carbohydr. Res., 251, 33-67.
Organisms: Homo sapiens
Substrates and products: UDP-galactose + octyl 6'-amino-6'-deoxy-alpha-L-fucopyranosyl-(1-2)-beta-D-galactopyranoside -> UDP + alpha-D-galactosyl-1,3-[6'-amino-6'-deoxy-alpha-L-fucosyl-1,2]-beta-D-galactosyl-O(CH2)7CH3; UDP-galactose + octyl 6'-O-methyl-alpha-L-fucopyranosyl-(1-2)-beta-D-galactopyranoside -> UDP + alpha-D-galactosyl-1,3-[6'-O-methyl-alpha-L-fucosyl-1,2]-beta-D-galactosyl-O(CH2)7CH3
Inhibitors (-): octyl 3'-amino-3'-deoxy-alpha-L-fucopyranosyl-(1-2)-beta-D-galactopyranoside (93% inhibition at 0.025 mM); octyl alpha-L-fucopyranosyl-(1-2)-beta-D-gulopyranoside (88% inhibition at 0.025 mM, competitive)
Ki: 0.005 mM for octyl 3'-amino-3'deoxy-alpha-L-fucopyranosyl-(1-2)-beta-D-galactopyranoside
KM: 0.022 mM for L-fucosyl-alpha-1,2-beta-D-galactosyl-O(CH2)7CH3; 0.538 mM for octyl 6'-O-methyl-alpha-L-fucopyranosyl-(1-2)-beta-D-galactopyranoside; 0.565 mM for octyl 6'-amino-6'-deoxy-alpha-L-fucopyranosyl-(1-2)-beta-D-galactopyranoside

Nakajima, T.; Furukawa, K.; Takenaka, O. Blood group A and B glycosyltransferase in nonhuman primate plasma (1993), Exp. Clin. Immunogenet., 10, 21-30.
Organisms: Homo sapiens, Hylobates lar entelloides, Macaca fuscata
Substrates and products: UDP-galactose + glycoprotein alpha-L-fucosyl-1,2-D-galactose -> UDP + glycoprotein alpha-D-galactosyl-1,3-[alpha-L-fucosyl-1,2]-D-galactose [Homo sapiens, Macaca fuscata, Hylobates lar entelloides]
Source tissue: blood plasma [Homo sapiens, Macaca fuscata, Hylobates lar entelloides]
pH optimum: 6.2 [Hylobates lar entelloides]; 6.3 [Macaca fuscata]; 6.3 (blood group B) [Homo sapiens]; 6.5 (blood group B) [Homo sapiens]

Yazawa, S.; Nakajima, T.; Kameyama, N.; Saga, K.I.; Tachikawa, T. An enzyme-linked immunosorbent assay for blood-group A and B enzymes (1993), Carbohydr. Res., 239, 329-335.
Organisms: Homo sapiens
Substrates and products: UDP-galactose + glycoprotein alpha-L-fucosyl-1,2-D-galactose -> UDP + glycoprotein alpha-D-galactosyl-1,3-[alpha-L-fucosyl-1,2]-D-galactose
Source tissue: serum
Purification: via ELISA

Betteridge, A.; Watkins, W.M. Two alpha-3-D-galactosyltransferases in rabbit stomach mucosa with different acceptor substrate specificities (1983), Eur. J. Biochem., 132, 29-35.
Organisms: Oryctolagus cuniculus
Substrates and products: 2 distinct alpha-3-D-galactosyltransferases: one which is more tightly membrane-bound, resembles the human B-gene-specific transferase in its acceptor specificity, and the second, which is a more soluble enzyme transfers D-galactose to the same positional linkage in unsubstituted beta-D-galactosyl residues; UDP-galactose + 2'-fucosyllactose -> UDP + alpha-D-galactosyl-1,3-[2'-fucosyllactose]; UDP-galactose + glycoprotein alpha-L-fucosyl-1,2-D-galactose -> UDP + glycoprotein alpha-D-galactosyl-1,3-[alpha-L-fucosyl-1,2]-D-galactose; UDP-galactose + N-acetyllactosamine -> UDP + alpha-D-galactosyl-1,3-[N-acetyl-lactosamine]
Metals and ions: Mn2+ (divalent cation required, Mn2+ most effective, optimum concentration 20 mM)
KM: 0.036 mM for UDP-galactose (in reaction with 2'-fucosyllactose); 0.05 mM for UDP-galactose (in reaction with N-acetyllactosamine); 0.08 mM for 2'-fucosyllactose; 0.8 mM for N-acetyllactosamine
Localisation: membrane (the enzyme catalyzing the transfer of galactose to 2'-fucosyllactose is much more tightly attached to membrane than the transferase which utilizes N-acetyllactosamine)
Source tissue: stomach (mucosa)
pH optimum: 6.4-6.8 (in reaction with N-acetyllactosamine); 6.8 (in reaction with 2'-fucosyllactose)

Nagai, M.; Dave, V.; Muensch, H.; Yoshida, A. Human blood group glycosyltransferase. II. Purification of galactosyltransferase (1978), J. Biol. Chem., 253, 380-381.
Organisms: Homo sapiens
Substrates and products: UDP-galactose + glycoprotein alpha-L-fucosyl-1,2-D-galactose -> UDP + glycoprotein alpha-D-galactosyl-1,3-[alpha-L-fucosyl-1,2]-D-galactose (converts blood group 0 red blood cells to B-cells)
Metals and ions: Mn2+ (required, maximal activity at 15-30 mM)
Source tissue: blood plasma
Subunits: dimer (2 * 40000, SDS-PAGE)
Molecular weight: 40000 Da (2 * 40000, SDS-PAGE); 80000 Da (gel filtration, 0.2 M NaCl added to the buffer)
pH optimum: 7-7.5
Stability: 1 mM EDTA and 5% v/v glycerol stabilize
Storage: 4°C, crude extract, 25% loss of activity after 2 weeks

Carne, L.R.; Watkins, W.M. Human blood group B gene-specified alpha-3-galactosyltransferase: purification of the enzyme in serum by biospecific adsorption onto blood group O erythrocyte membranes (1977), Biochem. Biophys. Res. Commun., 77, 700-707.
Organisms: Homo sapiens
Substrates and products: UDP-galactose + 2'-fucosyllactose -> UDP + alpha-D-galactosyl-1,3-[2'-fucosyllactose]; UDP-galactose + glycoprotein alpha-L-fucosyl-1,2-D-galactose -> UDP + glycoprotein alpha-D-galactosyl-1,3-[alpha-L-fucosyl-1,2]-D-galactose (enzyme transfers D-galactose in alpha-linkage to oligosaccharides, glycolipids and glycoproteins with terminal non-reducing H-active structures and confers blood group B activity on group 0 erythrocytes); UDP-galactose + H-active glycoprotein -> UDP + B-active substance; UDP-galactose + lacto-N-fucopentaose I -> UDP + alpha-D-galactosyl-1,3-[lacto-N-fucopentaose I]; UDP-galactose + O-alpha-L-fucosyl-1,2-galactose -> UDP + alpha-D-galactosyl-1,3-[alpha-L-fucosyl-1,2]-beta-D-galactopyranoside
Metals and ions: Co2+ (slight activation); Mn2+ (divalent cation required, Mn2+ most effective, optimum concentration 20 mM)
Inhibitors (-): UDP (competitive with respect to UDP-galactose); UDP-N-acetylgalactosamine (weak, competitive with respect to UDP-galactose)
KM: 0.01 mM for UDP-galactose; 0.5 mM for 2'-fucosyllactose; 2.2 mM for O-alpha-L-fucosyl-1,2-galactose; 2.5 mM for lacto-N-fucopentaose I
Specific activity: 1.92 µmol/min/mg
Source tissue: serum; stomach
pH optimum: 6.5
Thermal stability: 55 °C (5 min, 20% loss of activity, 20 min, 60% loss of activity)
Purification: one-step procedure involving absorption onto group 0 erythrocyte membranes followed by elution with the low molecular weight H-active trisaccharide 2'-fucosyllactose

Race, C.; Zideman, D.; Watkins, W.M. An alpha-D-galactosyltransferase associated with the blood-group B character (1968), Biochem. J., 107, 733-735.
Organisms: Homo sapiens, Papio sp.
Natural substrates and products: UDP-galactose + glycoprotein alpha-L-fucosyl-1,2-D-galactose -> UDP + glycoprotein alpha-D-galactosyl-1,3-[alpha-L-fucosyl-1,2]-D-galactose (acts on blood group substance) [Homo sapiens, Papio sp.]
Substrates and products: UDP-galactose + glycoprotein alpha-L-fucosyl-1,2-D-galactose -> UDP + glycoprotein alpha-D-galactosyl-1,3-[alpha-L-fucosyl-1,2]-D-galactose [Homo sapiens, Papio sp.]
Source tissue: stomach [Homo sapiens, Papio sp.]; submaxillary gland [Homo sapiens, Papio sp.]

Turcot, A.L.; Blancher, A.; Le Moullac-Vaidye, B.; Despiau, S.; Rocher, J.; Roubinet, F.; Szpirer, C.; Le Pendu, J. Cloning of a rat gene encoding the histo-blood group B enzyme: rats have more than one Abo gene (2003), Glycobiology, 13, 919-928.
Organisms: Rattus norvegicus
Substrates and products: UDP-D-galactose + 2'-fucosyllactose -> UDP + D-galactosyl-(1-3)-2'-fucosyllactose; UDP-D-galactose + H type 3-Sp-biotin -> UDP + ? (preferred substrates); UDP-N-acetyl-D-galactosamine + 2'-fucosyllactose -> UDP + N-acetyl-alpha-D-galactosaminyl-(1->3)-[alpha-L-fucosyl-(1->2)]-beta-D-galactosyl-(1->4)-beta-D-glucose (low A-type activity); UDP-N-acetyl-D-galactosamine + H type 3-Sp-biotin -> UDP + ? (low A-type activity)
Source tissue: cecum (B-type enzyme expression in the surface epithelium); kidney (B-type enzyme expression); large intestine (B-type enzyme expression in the surface epithelium); no B-type enzyme expression in small intestine, striated muscle, heart, liver, lung, skin, uterus, testis, lymph node, or brain; pancreas (B-type enzyme expression); stomach (B-type enzyme expression)
Cloning: monomorphic B-type gene Abo2, DNA and amino acid sequence determination and analysis, located on chromosome 3q11-q12, functional expression in CHO cells expressing the H precursor

Nguyen, H.P.; Seto, N.O.L.; Cai, Y.; Leinala, E.K.; Borisova, S.N.; Palcic, M.M.; Evans, S.V. The influence of an intramolecular hydrogen bond in differential recognition of inhibitory acceptor analogs by human ABO(H) blood group A and B glycosyltransferases (2003), J. Biol. Chem., 278, 49191-49195.
Organisms: Homo sapiens
Natural substrates and products: UDP-galactose + alpha-L-fucosyl-(1-2)-D-galactosyl-O-R -> UDP + alpha-D-galactosyl-(1-3)-[alpha-L-fucosyl-(1-2)]-D-galactosyl-O-R (H-antigen disaccharide)
Substrates and products: UDP-galactose + alpha-L-fucosyl-(1-2)-D-galactosyl-O-R -> UDP + alpha-D-galactosyl-(1-3)-[alpha-L-fucosyl-(1-2)]-D-galactosyl-O-R (H-antigen disaccharide, Met226 is responsible for substrate specificity for D-galactose as donor substrate, acceptor substrate binding pocket structure, overview)
Inhibitors (-): alpha-L-fucosyl-(1-2)-beta-D-(3-amino)-galactosyl-O-R (complex mode inhibitor, binding structure, Met226 is involved by interacting with the C3-position group); alpha-L-fucosyl-(1-2)-beta-D-(3-deoxy)-galactosyl-O-R (competitive inhibitor, binding structure, Met226 is involved by interacting with the C3-position group)
Crystal structure: crystals of purified native enzyme are soaked with various combinations of UDP-GalNAc, UDP-Gal, UDP, and acceptor analogues alpha-L-fucosyl-1,2-beta-D-(3-deoxy)-galactosyl-O-R or alpha-L-fucosyl-1,2-beta-D-(3-amino)-galactosyl-O-R, ligands are solved in 7.5% PEG 4000, 15% glycerol, 75 mM N-[2-acetamido]-2-iminodiacetic acid, pH 7.5, 10 mM MnCl2, and 10 mM inhibitor, 3-4 days, X-ray diffraction structure determination and analysis at 1.6 A resolution

Ketcham, C.; Wang, F.; Fisher, S.Z.; Ercan, A.; van der Wel, H.; Locke, R.D.; Sirajud-Doulah, k.; Matta, K.L.; West, C.M. Specificity of a soluble UDP-galactose:fucoside alpha1,3-galactosyltransferase that modifies the cytoplasmic glycoprotein Skp1 in Dictyostelium (2004), J. Biol. Chem., 279, 29050-29059.
Organisms: Dictyostelium discoideum
Natural substrates and products: UDP-D-galactose + fucosylated Skp1 protein -> UDP + alpha-D-galactosyl(1-3)-fucosyl-Skp1 protein
Substrates and products: substrate specificity, enzyme forms Galalpha1,3Fuc-linkages, specific for L-fucose residues; UDP-D-galactose + Fucalpha(1,2)Galbeta(1,3)GlcNAcalpha-1-(4-nitrophenol) -> UDP + alpha-D-Gal-1,3-Fucalpha(1,2)Galbeta(1,3)GlcNAcalpha-1-(4-nitrophenol); UDP-D-galactose + Fucalpha(1,2)Galbeta(1,3)GlcNAcalpha-1-benzyl -> UDP + alpha-D-Gal(1,3)Fucalpha(1,2)Galbeta(1,3)GlcNAcalpha-1-benzyl; UDP-D-galactose + Fucalpha(1,2)Galbeta(1,3)GlcNAcalpha-1-Skp1 protein -> UDP + alpha-D-Gal(1,3)Fucalpha(1,2)Galbeta(1,3)GlcNAcalpha-1-Skp1 protein (best substrate, Skp1A1-(HW120)-myc and Skp1 from strain HL250); UDP-D-galactose + Fucalpha(1,2)Galbeta-1-(4-nitrophenol) -> UDP + alpha-D-Gal(1,3)Fucalpha(1,2)Galbeta-1-(4-nitrophenol); UDP-D-galactose + Fucalpha(1,2)Galbeta-1-benzyl -> UDP + alpha-D-Gal(1,3)Fucalpha(1,2)Galbeta-1-benzyl; UDP-D-galactose + Fucalpha-1-(4-nitrophenol) -> UDP + alpha-D-Gal(1,3)Fucalpha-1-(4-nitrophenol); UDP-D-galactose + Fucalpha-1-benzyl -> UDP + alpha-D-Gal(1,3)Fucalpha-1-benzyl
Metals and ions: KCl (lower activity compared to NaCl, best at 50 mM); Mg2+ (4fold lower activity compared to Mn2+); Mn2+ (required, best at 2mM); NaCl (preferred salt, best at 50 mM)
Activators (+): DTT (required, best at 2 mM); not affected by Tween 20 at 0.1-1.0%
Inhibitors (-): EDTA (complete inhibition); Fucalpha(1,2)Galbeta1-benzyl (competitive, 37% and 61% inhibition at 1 mM and 4 mM, respectively); not affected by Tween 20 at 0.1-1.0%
KM: kinetics, hyperbolic dependence on UDP-Gal concentration; 0.0035 mM for UDP-Gal (pH 7.4, 22°C); 0.006 mM for Fucalpha(1,2)Galbeta(1,3)GlcNAcalpha-1-Skp1 protein (pH 7.4, 22°C); 0.82 mM for Fucalpha(1,2)Galbeta-1-(4-nitrophenol) (pH 7.4, 22°C); 0.84 mM for Fucalpha(1,2)Galbeta1-benzyl (pH 7.4, 22°C); 1.2 mM for Fucalpha(1,2)Galbeta(1,3)GlcNAcalpha-1-(4-nitrophenol) (pH 7.4, 22°C); 2.2 mM for Fucalpha(1,2)Galbeta(1,3)GlcNAcalpha-1-benzyl (pH 7.4, 22°C); 3.7 mM for Fucalpha-1-(4-nitrophenol) (pH 7.4, 22°C); 3.8 mM for Fucalpha-1-benzyl (pH 7.4, 22°C)
Specific activity: 72 µmol/min/mg (purified native enzyme)
Localisation: cytoplasm; no activity in microsomes; soluble
pH optimum: 6.4-7.4 (dependent on the buffer system)
Temperature optimum: 27 °C
Purification: native enzyme 2400fold by 2 steps ion exchange chromatography, HI chromatography, and gel filtration to homogeneity

Yazer, M.H.; Denomme, G.A.; Rose, N.L.; Palcic, M.M. Amino-acid substitution in the disordered loop of blood group B-glycosyltransferase enzyme causes weak B phenotype (2005), Transfusion, 45, 1178-1182.
Organisms: Homo sapiens
Substrates and products: UDP-D-galactose + H-disaccharide -> UDP + alpha-D-galactosyl-1,3-H disaccharide (synthetic substrate)
Metals and ions: Mn2+
KM: kinetics
kcat: 0.000004 s-1 for UDP-D-galactose (mutant R188S enzyme); 0.15 s-1 for UDP-D-galactose (mutant M186V enzyme); 5.1 s-1 for UDP-D-galactose (wild-type enzyme)
Source tissue: erythrocyte
Variants: M186V (site-directed mutagenesis, mutation is a naturally occuring polymorphism, amino-acid substitution in the disordered loop of the enzyme causes a weak B phenotype of erythrocytes, mutant enzyme shows reduced activity compared to the wild-type enzyme); R188S (site-directed mutagenesis, nearly inactive mutant)
pH optimum: 7 (assay at)
Temperature optimum: 37 °C (assay at)
Cloning: DNA and amino acid sequence determination and analysis, expression of wild-type and mutant enzymes in Escherichia coli strain BL21
Purification: recombinant wild-type and mutant M186V enzymes from Escherichia coli by ion exchange and UDP-hexanolamine affinity chromatography

Angulo, J.; Langpap, B.; Blume, A.; Biet, T.; Meyer, B.; Krishna, N.R.; Peters, H.; Palcic, M.M.; Peters, T. Blood group B galactosyltransferase: insights into substrate binding from NMR experiments (2006), J. Am. Chem. Soc., 128, 13529-13538.
Organisms: Homo sapiens
Substrates and products: UDP-galactose + alpha-L-Fuc-(1,2)-beta-D-Gal-O-octyl -> UDP + alpha-L-Fuc(1,2)-[alpha-D-Galp-(1,3)-]-beta-D-Gal-O-octyl (it is propose that, upon acceptor binding, GTB uses the Asp302 and Glu303 side chains as molecular tweezers to promote bound UDP-Gal but not UDP-Glc into a transition state that leads to product formation)

Blume, A.; Angulo, J.; Biet, T.; Peters, H.; Benie, A.J.; Palcic, M.; Peters, T. Fragment-based screening of the donor substrate specificity of human blood group B galactosyltransferase using saturation transfer difference NMR (2006), J. Biol. Chem., 281, 32728-32740.
Organisms: Homo sapiens
Substrates and products: fragment-based screening of the donor substrate specificity. Enzyme binds several UDP-activated sugars, including UDP-Glc, UDP-GlcNAc, and UDP-GalNAc. In all cases, UDP is the dominant binding epitope. The binding of donor substrate to GTB is essentially controlled by the base as a molecular anchor. Uracil represents the smallest fragment that is recognized. CDP, AMP, and GDP do not exhibit any significant binding affinity for the enzyme. The ribose and beta-phosphate moieties increase the affinity of the ligands. The pyranose sugar weakens the binding, although this part of the molecule controls the specificity of the enzyme. UDP represents the best binder. The binding affinities of UDP-Gal, UDP-Glc, and UMP are about the same, but lower than that of UDP. beta-D-Galactose and alpha-D-galactose bind weakly to GTB. Whereas beta-D-galactose binds to the acceptor and donor sites, it is suggested that alpha-D-galactose occupies a third hitherto unknown binding pocket
Metals and ions: Ca2+ (0.1 mM, significant increase in activity, more significant acceleration at 10 mM); Mg2+ (0.1 mM, significant increase in activity, more significant acceleration at 10 mM); Mn2+ (0.1 mM, significant increase in activity)

Enzyme: EC 2.4.1.37: fucosylgalactoside 3-alpha-galactosyltransferase.
Synonyms: ABO(H) blood group B alpha-(1->3)-galactosyltransferase, ABO(H) blood group B alpha-1,3-galactosyltransferase, ABO(H) blood group B glycosyltransferase, ABO(H) blood-group glycosyltransferase B, alpha(1-3)galactosyltransferase, alpha-(1,3)-galactosyltransferase, alpha-(1-3)-galactosyltransferase, alpha-(1->3)-galactosyltransferase, alphaGal-T1, B glycosyltransferase, B transferase, blood group alpha-(1-3)-galactosyltransferase, blood group B alpha-(1,3)-galactosyltransferase, blood group B galactosyltransferase, blood group B glycosyltransferase, blood group B glycosyltransferase GTB, blood group B glycosyltransferases, blood group B-glycosyltransferase, blood-group substance B-dependent galactosyltransferase, glycoprotein-fucosylgalactoside alpha-galactosyltransferase, glycosyltransferases B, GTB, histo-blood group B enzyme, histo-blood group B transferase, histo-blood substance B-dependent galactosyltransferase, More, UDP-galactose:fucoside alpha1,3-galactosyltransferase, UDP-galactose:O-alpha-L-fucosyl(1-2)D-galactose alpha-D-galactosyltransferase, UDPgalactose:glycoprotein-alpha-L-fucosyl-(1,2)-D-galactose 3-alpha-D-galactosyltransferase, [blood group substance] alpha-galactosyltransferase
KEGG pathways: Glycosphingolipid biosynthesis - lacto and neolacto series
MetaCyc pathways: ABH and Lewis epitopes biosynthesis from type 1 precursor disaccharide; ABH and Lewis epitopes biosynthesis from type 2 precursor disaccharide
Marcus 2003, Protein: ABO (P16442) (only four amino acids are responsible for B and A blood group enzymes R176G, G235S, L266M and G268A, the latter two amino acids are responsible for the difference in donor specificity and the first two have roles in acceptor binding and turnover)
Marcus 2003, Names used: GTB
Patenaude 2002, Protein: ABO (P16442)
Yamamoto 2001, Protein: Abo (P38649) (cis-AB gene that encodes an enzyme with both A and B transferase activities) [Mus musculus brevirostris, Mus musculus brevirostris BFM/2Msf]; Abo (P38649) (and HMI/Msf, has a cis-AB gene that encodes an enzyme with both A and B transferase activities) [Mus musculus castaneus, Mus musculus castaneus CAST/Ei]; Abo (P38649) (has a cis-AB gene that encodes an enzyme with both A and B transferase activities) [Mus musculus domesticus, Mus musculus domesticus BALB/c]; cis-AB gene that encodes an enzyme with both A and B transferase activities [Mus spicilegus, Mus spicilegus ZBN]
Kamath 2000, Names used: GTB
Seto 1999, Protein: only four amino acids are responsible for B and A blood group enzymes R176G, G235S, L266M and G268A, the latter two amino acids are responsible for the difference in donor specificity and the first two have roles in acceptor binding and turnover
Yu 1999, Protein: only four amino acids are responsible for B and A blood group enzymes R176G, G235S, L266M and G268A, the latter two amino acids are responsible for the difference in donor specificity and the first two have roles in acceptor binding and turnover; genotype Wu4, P234A-mutant, heterozygot B/0
Seto 1997, Names used: GTB
Seto 1995, Names used: GTB
Nakajima 1993, Protein: blood group B donors [Homo sapiens]; white-handed gibbon [Hylobates lar entelloides]; japanese monkey [Macaca fuscata]
Betteridge 1983, Protein: 2 distinct alpha-3-D-galactosyltransferases: one which is more tightly membrane-bound, resembles the human B-gene-specific transferase in its acceptor specificity, and the second, which is a more soluble enzyme transfers D-galactose to the same positional linkage in unsubstituted beta-D-galactosyl residues
Nagai 1978, Protein: blood group B donors
Carne 1977, Protein: blood group B donors
Race 1968, Protein: blood group B donors [Homo sapiens, Papio sp.]
Turcot 2003, Protein: Abo2 (Q8CFC4) (B-type gene Abo2)
Turcot 2003, Names used: histo-blood group B enzyme
Nguyen 2003, Protein: ABO (P16442)
Nguyen 2003, Names used: ABO(H) blood group B glycosyltransferase; GTB
Ketcham 2004, Protein: Skp1B overexpressing strain HW302
Ketcham 2004, Names used: alphaGal-T1; UDP-galactose:fucoside alpha1,3-galactosyltransferase
Yazer 2005, Names used: blood group B-glycosyltransferase; GTB
Angulo 2006, Protein: ABO (P16442) (recombinantly expressed in Escherichia coli)
Angulo 2006, Names used: blood group B galactosyltransferase; GTB
Blume 2006, Protein: recombinantly expressed in Escherichia coli
Blume 2006, Names used: blood group B alpha-(1,3)-galactosyltransferase; blood group B galactosyltransferase